3-Hydroxy-5-oxohexanoate (cpd14988) in ModelSEED biochemistry

formula C6H9O4, charge -1, mass 145.0; SMILES CC(=O)CC(O)CC(=O)[O-]; InChIKey APWDZEIBFNZVND-UHFFFAOYSA-M

KEGG C16272; MetaCyc CPD-19

Formed in:
- H2O + Dihydrophloroglucinol => 3-Hydroxy-5-oxohexanoate (rxn07622, EC 3.7.1.-)
Consumed in:
- Acetyl-CoA + 3-Hydroxy-5-oxohexanoate <=> Acetate + 3-Hydroxy-5-oxohexanoyl-CoA (rxn07623, EC 2.8.3.-, 2.8.3.8)